MNXR170106: reaction in the MetaNetX namespace

Reaction: a 1-O-alkyl-2-acetyl-sn-glycero-3-phosphocholine + 1-hexadecanoyl-sn-glycero-3-phosphocholine = 1-hexadecanoyl-2-acetyl-sn-glycero-3-phosphocholine + a 1-O-alkyl-sn-glycero-3-phosphocholine
Not balanced or not checked.

The same reaction in each source database:
- Rhea 53636: a 1-O-alkyl-2-acetyl-sn-glycero-3-phosphocholine + 1-hexadecanoyl-sn-glycero-3-phosphocholine = 1-hexadecanoyl-2-acetyl-sn-glycero-3-phosphocholine + a 1-O-alkyl-sn-glycero-3-phosphocholine
